Curated chemical-gene interactions, Comparative Toxicogenomics Database
Organism: organism not stated

The compound binds to protein:
- TOP1, TOP2A (PMID 30132517)

Compound: nitidine (MeSH C013615)
